MNXR172731: glucose-1,6-bisphosphate synthase

Reaction: Ribose 1,5-bisphosphate (MNXM1100132) + (2R)-3-phosphoglycerate (MNXM727604) = aldehydo-D-ribose 5-phosphate (MNXM1363911) + Glyceric acid 1,3-biphosphate (MNXM1364465)
Not balanced or not checked.
Compounds:
- Ribose 1,5-bisphosphate (MNXM1100132; sabiorkM:30869)
- (2R)-3-phosphoglycerate (MNXM727604; chebi:58272), C3H4O7P, charge -3, SMILES O=C([O-])[C@H](O)COP(=O)([O-])[O-]
- aldehydo-D-ribose 5-phosphate (MNXM1363911; chebi:58273), C5H9O8P, charge -2, SMILES O=C[C@H](O)[C@H](O)[C@H](O)COP(=O)([O-])[O-]
- Glyceric acid 1,3-biphosphate (MNXM1364465; chebi:89363), C3H8O10P2, charge 0, SMILES O=C(OP(=O)(O)O)C(O)COP(=O)(O)O
EC numbers: 2.7.1.106 (glucose-1,6-bisphosphate synthase)

The same reaction in each source database:
- SABIO-RK 14925: Glycerate 1,3-bisphosphate + Ribose 5-phosphate = Glycerate 3-phosphate + Ribose 1,5-bisphosphate
